Proposed signaling pathway for the inhibition of LPS-induced inflammatory responses by EPS-LM-1 in THP-1 cells
Isolation and Assessment of a Highly-Active Anti-Inflammatory Exopolysaccharide from Mycelial Fermentation of a Medicinal Fungus Cs-HK1. Long-Qing Li, et al. Int J Mol Sci. 2021 Mar;22(5):2450. PMC7957654, F5
